Impaired regulation of lipid metabolism by AMPK in renal cells in obesity/diabetes
Critical Role for AMPK in Metabolic Disease-Induced Chronic Kidney Disease. Florian Juszczak, et al. Int J Mol Sci. 2020 Nov;21(21):7994. PMC7663488, F3

Impaired regulation of lipid metabolism by AMPK in renal cells in obesity/diabetes. Inhibition of AMPK and the increased FA overload lead to a decreased mitochondrial FA oxidation and an enhanced lipogenesis, initiating lipotoxicity in renal cells. Inhibitory phosphorylation of ACC by AMPK is removed, allowing for malonyl-CoA production, leading to inhibition of CPT-1 activity and suppression of FA oxidation in mitochondria. HMGCR and SREBP1-c are enhanced and initiate cholesterol and FA synthesis that contributes to a general increase of lipogenesis, leading to further lipid accumulation in renal cells. Excess FA content associated with impaired AMPK pathway and related lipid metabolism initiates ectopic lipid accumulation in renal cells, including harmful lipid metabolites (DAG, ceramides, and eicosanoids) that cause lipotoxicity. AMPK, AMP-activated protein kinase; ACC, Acetyl-CoA carboxylase; CPT1, Carnitine palmitoyltransferase I; PPARγ, peroxisome proliferator-activated receptor γ; HMGCR, 3-hydroxy-3-methyl-glutaryl-coenzyme A reductase; RXR, retinoid X receptor; SREBP, sterol regulatory element-binding proteins; FAS, fatty acid synthesis; FAO, fatty acid oxidation; DAG diacylglycerol; FFAs, free fatty acids. The arrow indicates whether the regulation is activating (black) or inhibitory (red). The dashed arrow indicates a potential regulation.

Automatic matches of the figure's words to Homo sapiens gene names (unchecked): CD36, HMGCR, FAS
